A KEGG ortholog group

Reactions catalysed
  UDP-glucose + di-trans,poly-cis-Undecaprenyl phosphate <=> UMP + alpha-D-Glucopyranosyl-diphospho-ditrans,octacis-undecaprenol (R09641)

Pathways
  Exopolysaccharide biosynthesis (map00543)

Functional classification
  KEGG Orthology (KO) > Brite Hierarchies > Protein families: metabolism > Glycosyltransferases
  Enzymes > 2. Transferases > 2.7  Transferring phosphorus-containing groups > 2.7.8  Transferases for other substituted phosphate groups > 2.7.8.31  this ortholog
  Glycosyltransferases > Polysaccharide > Bacterial polysaccharide (excluding LPS)

This ortholog is undecaprenyl-phosphate glucose phosphotransferase.
KEGG ortholog K13656
Symbol: gumD
EC: 2.7.8.31

Cross-references
  COG: COG2148
  GO: 0089702

References
  Vorholter FJ et al. The genome of Xanthomonas campestris pv. campestris B100 and its use for the reconstruction of metabolic pathways involved in xanthan biosynthesis. J Biotechnol 134:33-45 (2008) PMID:18304669
